P15 inhibiting the cGAS-STING pathway
Avian leukosis virus p15 interacts with interferon regulatory factor 7 to antagonize the cGAS-STING signaling pathway and promote viral replication. Zhouhao Cui, et al. J Virol. 2025 Aug;99(8). PMC12363237, F7

Schematic representation of p15 inhibiting the cGAS-STING pathway. Under normal circumstances, the activation of the cGAS-STING pathway triggers the recruitment of TBK1, subsequently leading to the phosphorylation and dimerization of IRF7. The activated IRF7 translocates into the nucleus, where it initiates the production of IFN-β. However, during ALV-J virus infection, the virus-encoded p15 protein interacts with IRF7, disrupting the formation of IRF7 dimers and preventing their nuclear translocation. Consequently, this inhibition results in the suppression of IFN-β production

Possible Homo sapiens genes, matched automatically to the figure's text: CDKN2B, MRPL28, SUB1, NXT1, H3P9, IRF7, CGAS, ATP8A2, MTG1, NT5C2, APRT, MFAP1, STING1, IFNB1
